# ADAM28
Organism: Homo sapiens
Protein name: Disintegrin and metalloproteinase domain-containing protein 28

Receptors in cell-cell communication lists:
ITGA4 (Integrin alpha-4): listed by CellTalkDB, ConnectomeDB2025, LIANA consensus, LRdb, NicheNet v2, OmniPath ligrecextra, Ramilowski 2015, connectomeDB2020, iTALK; plasma membrane ligand; literature supported; PMID 11724793
ITGA4+ITGB1: listed by ICELLNET v2; ECM interaction; PMID 11724793
ITGB1 (Integrin beta-1): listed by ConnectomeDB2025; PMID 11724793